Glucose
Salmo salar, Comparative Toxicogenomics Database, MeSH D005947

Effects on cell and tissue processes:
- [Dichlorodiphenyl Dichloroethylene affects cellular carbohydrate metabolic process] which results in decreased abundance of Glucose, in Hepatocytes, Cells, Cultured (PMID 29148584)
